Participants:
- D-threo-isocitrate [D-threo-isocitrate(3−)]: CHEBI:15562; formula C6H5O7, charge -3; SMILES O=C([O-])C[C@H](C(=O)[O-])[C@@H](O)C(=O)[O-]
- NADP(+) [NADP(3−)]: CHEBI:58349; formula C21H25N7O17P3, charge -3; SMILES NC(=O)c1ccc[n+]([C@@H]2O[C@H](COP(=O)([O-])OP(=O)([O-])OC[C@H]3O[C@@H](n4cnc5c(N)ncnc54)[C@H](OP(=O)([O-])[O-])[C@@H]3O)[C@@H](O)[C@H]2O)c1
- (S)-oxalosuccinate [(S)-oxalatosuccinate(3−)]: CHEBI:153066; formula C6H3O7, charge -3; SMILES O=C([O-])C[C@H](C(=O)[O-])C(=O)C(=O)[O-]
- NADPH [NADPH(4−)]: CHEBI:57783; formula C21H26N7O17P3, charge -4; SMILES NC(=O)C1=CN([C@@H]2O[C@H](COP(=O)([O-])OP(=O)([O-])OC[C@H]3O[C@@H](n4cnc5c(N)ncnc54)[C@H](OP(=O)([O-])[O-])[C@@H]3O)[C@@H](O)[C@H]2O)C=CC1
- H(+) [hydron]: CHEBI:15378; formula H, charge 1; SMILES [H+]
Reaction SMILES (left to right): O=C([O-])C[C@H](C(=O)[O-])[C@@H](O)C(=O)[O-].NC(=O)C1=CC=C[N+]([C@@H]2O[C@H](COP(=O)([O-])OP(=O)([O-])OC[C@H]3O[C@@H](N4C=NC5=C4N=CN=C5N)[C@H](OP(=O)([O-])[O-])[C@@H]3O)[C@@H](O)[C@H]2O)=C1>>O=C([O-])C[C@H](C(=O)[O-])C(=O)C(=O)[O-].NC(=O)C1=CN([C@@H]2O[C@H](COP(=O)([O-])OP(=O)([O-])OC[C@H]3O[C@@H](N4C=NC5=C4N=CN=C5N)[C@H](OP(=O)([O-])[O-])[C@@H]3O)[C@@H](O)[C@H]2O)C=CC1.[H+]
Status: approved, chemically balanced.

Literature: PMID:13438885, PMID:13363868, PMID:9325430, PMID:13355848, PMID:12207025, PMID:13925783, PMID:15254034, PMID:8593959

These participants make up RHEA:25588: D-threo-isocitrate + NADP(+) = (S)-oxalosuccinate + NADPH + H(+)
Cross-references: KEGG R01899; EcoCyc RXN-9951; MetaCyc RXN-9951
Comment: RHEA:25588 part of RHEA:19629
